# Ganglioside sulfo-GM1(NeuGc)(t18:0)

SwissLipids class SLM:000758493.
Synonyms: 3-O-sulfo-beta-D-galactosyl-(1->3)-N-acetyl-beta-D-galactosaminyl-(1->4)-[alpha-N-glycoloylneuraminosyl-(2->3)]-beta-D-galactosyl-(1->4)-beta-D-glucosyl-(1<->1')-ceramide(t18:0)(2-)
Parent class: 3-O-sulfo-beta-D-galactosyl-(1->3)-N-acetyl-beta-D-galactosaminyl-(1->4)-[alpha-N-glycoloylneuraminosyl-(2->3)]-beta-D-galactosyl-(1->4)-beta-D-glucosyl-(11')-ceramide(2-)
Formula: C56H96N3O36SR
SMILES: C([C@@H]([C@@H]([C@@H](CCCCCCCCCCCCCC)O)O)NC(*)=O)O[C@H]1[C@@H]([C@H]([C@@H]([C@H](O1)CO)O[C@H]2[C@@H]([C@H]([C@H]([C@H](O2)CO)O[C@H]3[C@@H]([C@H]([C@H]([C@H](O3)CO)O)O[C@H]4[C@@H]([C@H]([C@H]([C@H](O4)CO)O)OS([O-])(=O)=O)O)NC(C)=O)O[C@@]5(C[C@@H]([C@H]([C@@](O5)([C@@H]([C@@H](CO)O)O)[H])NC(CO)=O)O)C([O-])=O)O)O)O
ChEBI: CHEBI:142324
Lipid structures in the class: 85